astressin B
Macaca mulatta, Comparative Toxicogenomics Database, MeSH C120841

Interactions in context:
- astressin B inhibits the reaction [CRH protein results in increased abundance of Hydrocortisone] (PMID 14997174)
- astressin B inhibits the reaction [CRH protein results in increased expression of POMC protein alternative form] (PMID 14997174)
- astressin B inhibits the reaction [GHRL protein results in decreased expression of LHB protein] (PMID 18063681)
- astressin B inhibits the reaction [GHRL protein results in increased abundance of Hydrocortisone] (PMID 18063681)
- astressin B inhibits the reaction [Lipopolysaccharides results in decreased expression of LHB protein] (PMID 17082255)
